POLM (polymerase (DNA directed), mu)
Signalling relations curated in SPIKE. Organism: Homo sapiens.

- Downstream: POLM activates (+) Damage processing [Burma 2006, PMID 16822724]
- Downstream: POLM activates (+) TLS by mrna stability [Mogi 2008, PMID 18068156]
- Interacts with: REV1 (IP) [PMID 15189446]; Ku heterodimer (Ku-70-ku-80) [PMID 12077346]; XRCC4 [PMID 12077346]